A compound

## Properties
  Formula: C6H7FO2
  Exact mass: 130.0430
  Mol weight: 130.12

## Reactions
  Fluorobenzene + NADH + H+ + Oxygen <=> this compound + NAD+ (R08104, EC 1.14.12.-)
  this compound <=> Catechol + Hydrofluoric acid (R08106)

## Pathways
  Fluorobenzoate degradation (map00364)
  Microbial metabolism in diverse environments (map01120)

The compound described above: 1-Fluorocyclohexadiene-cis,cis-1,2-diol
KEGG compound C16484

## Cross-references
  PubChem: 47205780
  ChEBI: 80526
  J-GLOBAL: J2.802.725G
